Tead2 (MGI:MGI:104904)
Organism: Mus musculus
Type: Gene Ontology causal activity model

Annotated activities:
- Tead2 has DNA binding [direct assay: PMID 9502435]
- Tead2 has DNA-binding transcription factor activity, RNA polymerase II-specific [direct assay: PMID 21385842]
- Tead2 has DNA-binding transcription factor activity, RNA polymerase II-specific; input Pax3; occurs in migratory neural crest cell [direct assay: PMID 14736747]
- Tead2 has RNA polymerase II cis-regulatory region sequence-specific DNA binding; input Foxa2 [direct assay: PMID 16207754]
- Tead2 acts causally upstream of or within positive regulation of transcription by RNA polymerase II [genetic interaction: PMID 16207754]
- Tead2 acts causally upstream of or within notochord development (results in development of notochord) [genetic interaction: PMID 18332127]
- Tead2 acts causally upstream of or within positive regulation of transcription by RNA polymerase II (input Pax3) [direct assay: PMID 14736747]
- Tead2 acts causally upstream of or within cellular response to retinoic acid [direct assay: PMID 21385842]
- Tead2 acts causally upstream of or within neural tube closure [mutant phenotype: PMID 17868131]
- Tead2 acts causally upstream of or within paraxial mesoderm development (results in development of trunk paraxial mesenchyme) [genetic interaction: PMID 18332127]
- Tead2 acts causally upstream of or within vasculogenesis (occurs in extraembryonic vascular system) [genetic interaction: PMID 18332127]
- Tead2 acts causally upstream of or within lateral mesoderm development (results in development of lateral plate mesoderm) [genetic interaction: PMID 18332127]
- Tead2 acts causally upstream of or within embryonic heart tube morphogenesis [genetic interaction: PMID 18332127]
- Tead2 acts causally upstream of or within regulation of stem cell differentiation [mutant phenotype: PMID 21385842]
- Tead2 has protein binding; input Ncoa1 [physical interaction: PMID 10934189]
Other statements:
- Tead2 (part of transcription regulator complex) [direct assay: PMID 16207754]